TAK 733
organism not stated, Comparative Toxicogenomics Database, MeSH C558666

TAK 733 results in decreased activity of protein:
- MAP2K1, MAP2K2 (PMID 23587417)
